A human disease entry

[Genes]
  ZIC1 (Zic family zinc finger 1)
  ZIC4 (Zic family zinc finger 4)

The disease described above: Dandy-Walker syndrome
KEGG disease H01678
Category: Congenital malformation

Dandy-Walker syndrome (DWS) is a congenital brain malformation, characterized by posterior fossa cyst, cystic dilatation of the fourth ventricle, cerebellar vermis dysgenesis, and an upwardly displaced tentorium. Patients often have motor deficits such as delayed motor development, hypotonia and ataxia. About half have mental retardation, and some have hydrocephalus. It has been suggested that heterozygous loss of ZIC1 and ZIC4 is the cause of this disease. Various managements of DWS have been reported from open excision of the cysts to CSF diversion. Ventriculoperitoneal (VP) and cystoperitoneal (CP) shunt insertion are the most common choices in the treatment of DWS.

[Classification]
  Human diseases in ICD-11 classification > 20 Developmental anomalies > Structural developmental anomalies primarily affecting one body system > Structural developmental anomalies of the nervous system > LA06  Cerebellar structural developmental anomalies

[Cross-references]
  ICD-11: LA06.0
  MeSH: D003616
  OMIM: 220200

[References]
  Grinberg I et al. Heterozygous deletion of the linked genes ZIC1 and ZIC4 is involved in Dandy-Walker malformation. Nat Genet 36:1053-5 (2004) doi:10.1038/ng1420
  Lin J et al. Long-term follow-up of successful treatment for dandy-walker syndrome (DWS). Int J Clin Exp Med 8:18203-7 (2015) PMID:26770421 [treatment]
